Organism: Xanthomonas oryzae pv. oryzae (strain MAFF 311018)

Sub-pathway: L-homocysteine from S-adenosyl-L-homocysteine
Step 1 of 1: Adenosylhomocysteinase, gene ahcY (XOO3579), UniProt Q2NZE3, EC 3.13.2.1
  S-adenosyl-L-homocysteine + H2O = L-homocysteine + adenosine [RHEA:21708]
  Cofactors: NAD(+)
  Location: Cytoplasm
  Function: May play a key role in the regulation of the intracellular concentration of adenosylhomocysteine.
  Evidence for the pathway: by sequence model

Pathway: L-homocysteine biosynthesis (amino-acid biosynthesis) in Xanthomonas oryzae pv. oryzae (strain MAFF 311018).
